VBA3 (SGD:S000000574)
GO-CAM causal activity model. Organism: Saccharomyces cerevisiae S288C.

Annotated activities:
- VBA3 has basic amino acid transmembrane transporter activity [mutant phenotype: PMID 15572352]
- VBA3 acts in transmembrane transport [direct assay: PMID 15572352]
- VBA3 acts in basic amino acid transport [mutant phenotype: PMID 15572352]
Other statements:
- VBA3 (located in endoplasmic reticulum) [high throughput direct assay: PMID 26928762]
- VBA3 (located in fungal-type vacuole membrane) [direct assay: PMID 15572352]